Nthl1 (MGI:MGI:1313275)
Organism: Mus musculus
Type: Gene Ontology causal activity model

Annotated activities:
- Nthl1 acts causally upstream of or within DNA repair [PMID 12200441]
Other statements:
- Nthl1 (located in mitochondrion (part of brain)) [PMID 14651853]
- Nthl1 (located in mitochondrion (part of heart)) [PMID 14651853]
- Nthl1 (located in mitochondrion (part of liver)) [PMID 14651853]
- Nthl1 (located in mitochondrion (part of metanephros)) [PMID 14651853]
- Nthl1 (located in mitochondrion) [PMID 12531031]
- Nthl1 (located in nucleus) [PMID 12531031]